GHRH: pathway-derived functional interactions
Reactome functional interaction network. Organism: Homo sapiens.

GHRH is acted on by [catalysis, same complex, shared input] GNAS, GNB1, GNG2.
GHRH is acted on by [catalysis, shared input] ADORA2B.
GHRH is functionally linked, without direction, to [same complex, shared input] GHRHR.